Organism: Pseudomonas aeruginosa PAO1
Location: Periplasmic
General function: transport
Specific function: transporter activity

Protein: probable binding protein component of ABC transporter (PA2058)